An enzyme

[Reaction]
- propane + NADH + H+ + O2 = propan-2-ol + NAD+ + H2O

[Reactions in KEGG]
- Propane + NADH + H+ + Oxygen <=> Propan-2-ol + NAD+ + H2O (R10702)

[Substrates]
- propane; NADH; H+; O2

[Products]
- propan-2-ol; NAD+; H2O

[Pathways]
- Butanoate metabolism (map00650)
- Metabolic pathways (map01100)

Name of this enzyme: propane 2-monooxygenase
EC 1.14.13.227
Class: Oxidoreductases > Acting on paired donors, with incorporation or reduction of molecular oxygen > With NADH or NADPH as one donor, and incorporation of one atom of oxygen into the other donor
Systematic name: propane,NADH:oxygen oxidoreductase (2-hydroxylating)
Also called: prmABCD (gene names)

[Comment]
- The enzyme, characterized from several bacterial strains, is a multicomponent dinuclear iron monooxygenase that includes a hydroxylase, an NADH-dependent reductase, and a coupling protein. The enzyme has several additional activities, including acetone monooxygenase (acetol-forming) and phenol 4-monooxygenase.

[Orthologs]
- propane 2-monooxygenase small subunit (prmC, K18224)
- propane 2-monooxygenase large subunit (prmA, K18223)

[History]
- EC 1.14.13.227 created 2016

[References]
- Kotani T et al. Propane monooxygenase and NAD+-dependent secondary alcohol dehydrogenase in propane metabolism by Gordonia sp. strain TY-5. J Bacteriol 185:7120-8 (2003) PMID:14645271
- Sharp JO et al. An inducible propane monooxygenase is responsible for N-nitrosodimethylamine degradation by Rhodococcus sp. strain RHA1. Appl Environ Microbiol 73:6930-8 (2007) PMID:17873074
- Furuya T et al. Identification of the monooxygenase gene clusters responsible for the regioselective oxidation of phenol to hydroquinone in mycobacteria. Appl Environ Microbiol 77:1214-20 (2011) PMID:21183637
